lombricine kinase
Rhea reaction RHEA:23292

Enzyme classification: EC 2.7.3.5, lombricine kinase
Equation: L-lombricine + ATP = N-phospho-L-lombricine + ADP + H(+)
Left side:
- L-lombricine [L-lombricine dizwitterion]: CHEBI:57825; formula C6H15N4O6P, charge 0; SMILES NC(=[NH2+])NCCOP(=O)([O-])OC[C@H]([NH3+])C(=O)[O-]
- ATP [ATP(4−)]: CHEBI:30616; formula C10H12N5O13P3, charge -4; SMILES Nc1ncnc2c1ncn2[C@@H]1O[C@H](COP(=O)([O-])OP(=O)([O-])OP(=O)([O-])[O-])[C@@H](O)[C@H]1O
Right side:
- N-phospho-L-lombricine [N-phosphonato-L-lombricine(2−)]: CHEBI:58356; formula C6H14N4O9P2, charge -2; SMILES [NH2+]=C(NCCOP(=O)([O-])OC[C@H]([NH3+])C(=O)[O-])NP(=O)([O-])[O-]
- ADP [ADP(3−)]: CHEBI:456216; formula C10H12N5O10P2, charge -3; SMILES Nc1ncnc2c1ncn2[C@@H]1O[C@H](COP(=O)([O-])OP(=O)([O-])[O-])[C@@H](O)[C@H]1O
- H(+) [hydron]: CHEBI:15378; formula H, charge 1; SMILES [H+]
Reaction SMILES (left to right): NC(=[NH2+])NCCOP(=O)([O-])OC[C@H]([NH3+])C(=O)[O-].NC1=NC=NC2=C1N=CN2[C@@H]1O[C@H](COP(=O)([O-])OP(=O)([O-])OP(=O)([O-])[O-])[C@@H](O)[C@H]1O>>[NH2+]=C(NCCOP(=O)([O-])OC[C@H]([NH3+])C(=O)[O-])NP(=O)([O-])[O-].NC1=NC=NC2=C1N=CN2[C@@H]1O[C@H](COP(=O)([O-])OP(=O)([O-])[O-])[C@@H](O)[C@H]1O.[H+]
Status: approved, chemically balanced.
Gene Ontology function: GO:0050059 lombricine kinase activity
Cross-references: MetaCyc LOMBRICINE-KINASE-RXN; KEGG R06976

Enzymes curated in Swiss-Prot (2 proteins, 2 organisms):
- Eisenia fetida (Red wiggler worm): Lombricine kinase (O15991)
- Lumbricus terrestris (Common earthworm): Lombricine kinase (P11918)

Literature: PMID:5079888
